MNXR99853: G3m8masn transport from endoplasmic reticulum to Golgi apparatus

Reaction: (alpha-D-Glucosyl)3-(alpha-D-mannosyl)8-beta-D-mannosyl-diacetylchitobiosyl-L-asparagine (protein) [side 1] = (alpha-D-Glucosyl)3-(alpha-D-mannosyl)8-beta-D-mannosyl-diacetylchitobiosyl-L-asparagine (protein) [side 2]
Mass and charge balanced. Transport between compartments.
Compounds:
- (alpha-D-Glucosyl)3-(alpha-D-mannosyl)8-beta-D-mannosyl-diacetylchitobiosyl-L-asparagine (protein) (MNXM6013; biggM:g3m8masn)

The same reaction in each source database:
- BiGG G3M8MASNterg (G3m8masn transport from endoplasmic reticulum to Golgi apparatus): (alpha-D-Glucosyl)3-(alpha-D-mannosyl)8-beta-D-mannosyl-diacetylchitobiosyl-L-asparagine (protein) [Golgi] = (alpha-D-Glucosyl)3-(alpha-D-mannosyl)8-beta-D-mannosyl-diacetylchitobiosyl-L-asparagine (protein) [endoplasmic reticulum]
